SIN3 regulon
Saccharomyces cerevisiae S288c, YEASTRACT+

Systematic name: YOL004W
Product: transcriptional regulator SIN3
Targets: 1788 genes: 0 with DNA binding evidence, 1788 with expression evidence, 0 with both
Sign: positive means that the factor raises the gene's expression

Beta-gal - wt vs TF mutant (indirect evidence; PMID 40816512). Strain BY4743. Condition: YPD medium. Genes negatively regulated (1):
CMK2

Microarray analysis - WT vs TF Deletion (indirect evidence; Reimand 2010, PMID 20385592). Strain BY4741; S288C; R1158. Condition: Standard YPD conditions Dataset ewxtracted from The Longhorn Array Database (LAD). Transcription factor gene deletion. Genes positively regulated (1034):
PAU8, YAL065C, YAL064W-B, YBR089W, FES1, SND3, TEF2, GRS1, VMA2, OPY1, YBR137W, SUP45, ADH5, MRPS9, AMN1, IFA38, TOS1, YSY6, TYR1, POP7, PEX32, RPS6B, SMP1, RPS9B, RPL21A,
MED8, MSI1, PGI1, ERV15, YBR220C, PDB1, AAG1, GPX2, RRT2, ARO4, DUT1, TSC10, PPS1, SSH1, APE3, APM3, BSD2, YBR292C, VBA2, PHO89, COS2, VBA3, CHA1, KAR4, APA1,
YCL041C, GRX1, RRP7, FUS1, RER1, CDC10, RVS161, YCR013C, RIM1, RPS14A, ELO2, YCR043C, IMG1, YCR064C, BUD31, YCR087C-A, YCR090C, YCR099C, RDS1, AAD3, YDL241W, AIM6, OST4, SSB1, YDL228C,
HEM3, TRM8, GGC1, ARF1, RPL35A, RPL41A, DLD2, PAR32, GLT1, CCT4, RPL35B, RPL41B, RPP1B, HNT1, TRM3, RRP42, GET3, SUB2, RPS16B, RPL13A, RPP1A, RPL31A, COX9, RPS29B, LHP1,
NAT1, YDL038C, BSC1, PUS9, YDL023C, GPD1, TSC13, NOP1, YDL012C, YRB1, RPL4B, PSF1, GCV1, DAS2, RPS11A, YDR034C-A, ENA2, RSM10, HEM13, TPI1, AIM7, RPS13, PAA1, IPT1, SED1,
SSS1, RLI1, GRX3, ALT2, YDR112W, VBA4, SAC6, CCW22, RUB1, SAN1, CTH1, RPA14, YDR157W, HMO1, YDR187C, CCT6, YDR209C, CPP2, GCD6, TCP1, AHA1, HTB1, HTA1, ADK1, RTN1,
LYS4, SWM1, EXG2, PMP3, RNH202, RRP45, PHM6, MRX10, NSE3, SUR2, ATP5, PRO1, GPI11, RSC3, CPR5, GIC2, TFB1, YFT2, SWA2, ASP1, MRPL35, GPI8, FCF1, YDR341C, HXT6,
SVF1, TRR1, CNL1, SEM1, DXO1, VPS74, ATP17, LSM6, RPP2B, EFT2, NCB2, HPT1, RPB7, ADE8, STE14, YDR417C, RPL12B, TIF35, NPL3, YDR433W, GPI17, RPS18A, GUK1, MFA1, RPL27B,
KRE2, GRX2, HSP31, YDR541C, DLD3, SRB4, RPS8B, YER138W-A, YER186C, COS4, SNZ3, AAD16, AAD6, AGP3, EMP47, RGD2, SEC53, OTU1, YPT1, RPL22B, YFL032W, HAC1, GYP8, STE2, FRS2,
PAU5, WWM1, VTC2, DEG1, RPN11, GCN20, IOC3, RPL2A, RPL29, ERJ5, BNA6, RET2, HXK1, COS12, ADH4, HXK2, RAI1, GUS1, CSE1, TAN1, EMC4, VRG4, NIF3, SPT16, YGL204C,
EMP24, RPS26A, HUR1, SUT1, YGL159W, PEX14, ARO2, RPL9A, MRF1, MRM2, RPL1B, CEG1, RPS2, SNF4, MLC1, ARC1, RPL28, YGL102C, USE1, MPC1, KXD1, DBP3, RPL7A, RPB9, ERV14,
PRM8, YGL052W, MST27, TYW3, TIF4632, RPT6, YGL042C, YGL039W, AGA2, RPL24A, RPL30, GET1, CKB1, KAP122, SCL1, PMA1, BRP1, ERP6, ERG26, EFM5, YGR018C, THG1, RPS25A, POP6, RPL26B,
PRP38, RPL11B, PIL1, VAS1, RRP46, VOA1, YGR117C, RPS23A, COG2, PPT1, PRE9, YGR137W, RPL24B, NSR1, TIF4631, MRPS35, TRS65, RBG2, PBP1, TIM13, YGR182C, TYS1, HGH1, TDH3, SKI6,
ZPR1, RPS0A, RSM27, YHB1, NOP19, PUP2, ENO1, YGR259C, TNA1, APL6, MES1, YGR265W, FOL2, RTT102, CAB4, CWC22, BGL2, ZUO1, PAU12, COS6, COS8, DFP4, ECM34, EFM1, SBP1,
RPL8A, WSC4, SNF6, RPS20, YLF2, OTU2, PRS3, SHU1, RPL14B, OSH7, GPA1, TIM10, RPL27A, VPS29, DED81, YHR020W, RPS27B, THR1, DOG1, DDE1, INM1, YHK8, FSH1, COX6, CUP1-1,
YHR054C, CUP1-2, FYV4, VMA22, SSZ1, DYS1, NOP10, STE12, GAR1, TOM71, LSM12, FUR1, IGO2, NSG1, YHR140W, RPL42B, DSE2, RPC10, YHR145C, CRP1, MRPL6, SPC97, ENO2, OYE2, YHR180W,
SVP26, LNP1, EGD2, PPX1, RPS4B, FLO5, YHR213W, YHR214W-A, PHO12, IMD2, PAU14, YIL175W, YIL174W, SUC2, UBP7, RPL40A, REV7, TPM2, RPL16A, STH1, SIM1, QDR2, QDR1, RPI1, RHO3,
PRM5, HIS5, HPM1, KTR7, SEC28, YIL060W, YIL059C, GPP1, RPL34B, MMF1, AGE2, CBR1, GVP36, APQ12, TED1, CKA1, EMC5, RPL2B, BAR1, TIR3, EST3, FAA3, URM1, BET1, SGN1,
PRI1, SQT1, SEC11, NRE1, YIR043C, YIR044C, PAU1, RCY1, ACO2, SOP4, RPS22A, BUD19, GON7, ATG27, RPL17B, ERG20, HSP150, FAR1, RPA34, SFH5, RPB4, YUR1, TIF2, RPS21B, LSM1,
ALB1, RPE1, PHO86, CCT7, YJL107C, RNR2, YJL009W, COX16, PRE3, MRX12, SUI2, TDH2, SPC1, ILV3, MDE1, BNA1, RBH2, SSC1, CYC1, RPA12, CCT5, RFC2, HAM1, LIA1, YJR071W,
AIM24, STE18, YJR087W, IME1, RPL43B, STE24, ILM1, RPS5, TIM8, TTI2, RPS4A, HMS2, DAN4, PGU1, THI11, HXT16, SOR1, YKL223W, YKL222C, SRY1, URA1, YRA2, SAC1, STE6, EMC3,
SPE1, PRS1, RPL17A, PIR3, KDX1, ELF1, APE2, RPS27A, YKL153W, GPM1, MRPL31, CMC1, APL2, PMU1, SRP21, DGR2, VPH2, KTI12, AAT1, YPF1, CWP2, CWP1, TEF4, VMA5, PSG1,
YKL069W, MSN4, BLI1, FBA1, TMA19, PHD1, TTI1, TFA1, URA6, RAM2, MRT4, RPL14A, MRP17, MET14, GCN3, UTH1, RPS21A, TIF1, KTR2, YKR075C, MTD1, TVP38, RPL40B, COF1, LDB18,
RPL8B, SSA2, DPS1, EMC6, NOC3, PAM18, YEH2, SDO1, RPL15A, AFB1, YLR041W, NFG1, RPS0B, SHM2, REX2, FRS1, RPL22A, BUD28, SND2, RFU1, RPL10, YLR076C, GAL2, EMP70, SEN2,
YLR112W, HOG1, PDC5, STM1, ACS2, RNH203, RPS31, DPH5, CBF5, YLR179C, SAM1, RPL37A, HCR1, NCW2, NMT1, NOP56, YLR198C, YKE2, CDC42, YLR230W, BNA5, YLR232W, GPN3, MAP1, YEF3,
TMA7, RPS28B, SEC22, YLR269C, MCM5, NNT1, CTS1, RPS30A, GCD7, SEC72, GSP1, YLR294C, HRI1, RPL38, NMA1, RPS25B, YLR339C, RPP0, GAS2, RPL26A, KAP95, ORM2, NIT3, ILV5, ADE13,
GRX8, RPS22B, ELO3, SEC61, YLR379W, RPS29A, SEI1, RPL31B, BER1, INA1, URA4, RPN13, IMD3, RPS1A, RPL6B, SST2, GAB1, PAU4, COS3, YML131W, ERO1, PGA3, PHO84, URA5, GIM5,
PRE8, CFF1, CPR3, BET5, FPR3, RPL6A, ERV41, RPS1B, GAL80, PRP39, RPS18B, RPS17A, APT1, OST6, GLO1, YPT7, CLU1, ERG5, SOK2, MRPL3, ARP9, CCS1, MCM1, UBX4, SDD2,
SEC14, NPL6, YMR099C, MED11, ASC1, ADE17, RPL15B, STO1, DPI35, RPL13B, NDE1, TIF34, EAR1, HSC82, RPL36A, ERG2, TOM40, PFK2, EFR3, GUA1, ERG8, RPS10B, TRI1, RNH1, RNA1,
TAF9, YHM2, RPL20A, TRM732, TIF11, RSN1, SCS7, CAT8, YMR294W-A, GSR1, ADE4, ADH2, YMR304C-A, SCW10, GAS1, PSE1, NIP1, UPA2, ELP6, PRE5, DIA1, YMR316C-A, YMR321C, ERR3, COS1,
DDI2, SNO2, SNZ2, PFA3, LEM3, KRE1, ATP11, YNL303W, RPS19B, RPL18B, TOS6, RIM21, CAF40, YIF1, GIS2, RPA49, SUI1, YNL235C, CSL4, SSB2, CHS1, YNL190W, SRP1, RPS3, FMP41,
RPL42A, YCK2, INN1, LSM7, YNL146W, NCS2, CYB5, POL1, MIC27, RPS7B, TPM1, NIS1, TOM7, RPL16B, RPL9B, SUN4, YDJ1, YIP3, BCL1, HHT2, HHF2, PUB1, PYP1, SIS1, RLP7,
DOM34, RPC34, SMM1, YNR021W, MRPL50, MRPS12, DBP6, AGA1, TRM112, LYS9, HOL1, MNT4, FRE4, YNR061C, YNR065C, HXT17, AIF1, COS10, AAD15, PAU20, CSS3, HXT11, ZPS1, FRE7, RIB4,
CDC33, HRT1, YGK3, RPL25, HRP1, RPS19A, RPL18A, MDY2, ZEO1, ITR2, WRS1, RFC4, ADH1, THI20, SPE2, RPS15, RPP2A, TSR4, CMK2, YOL014W, SIN3, IZH2, RRP6, ALG6, SGT2,
SLG1, CRS5, WHI2, CKA2, RPL3, NRT1, ECM3, RKI1, RPS7A, RPS30B, SER1, SPR1, BFR1, YOR199W, NPT1, RPB10, STE4, RCN2, RPB8, MGE1, RPL33B, YOR238W, SRL1, YOR248W, NAT5,
SEC63, TRE2, HNT3, GCD1, RPN8, DSE3, RBL2, PAC1, YTM1, CAF20, YOR277C, FSH3, RPS10A, MUM3, MBF1, YOR300W, YOR309C, NOP58, RPL20B, PRO2, YOR331C, ALA1, YOR342C, TYE7, PYK2,
VTS1, PRT1, SCP1, RPS12, YOR385W, FEX1, ERR1, PAU21, ERR2, FEX2, SAM4, FUM1, APM1, RPL36B, YPL245W, HSP82, YPL238C, SUI3, NEW1, CHP1, RPL1A, SAR1, RPL7B, YPL197C, CBC2,
CUP9, MEX67, PRM4, KES1, RPL33A, YPL142C, RPL5, TAF14, IDI1, SSE1, MGR2, EEB1, NOG1, GLR1, RPS6A, RPS9A, RPL21B, GPI2, GCR1, ALD6, MNN9, DIG1, CAM1, EGD1, YFS1,
SVL3, ERG10, SWI1, RET3, SUT2, RPA135, CMR3, TIF6, DSS4, ATP20, TIF5, RPL43A, YPR044C, NHP6A, YPR053C, SMK1, ARO7, SPE3, ISR1, MAY24, TIF3, BOL3, YAL045C, GCV3, CDC19,
RBG1, PMT2, FUN26, SYN8, CYS3, EFB1, NUP60, ADE1, KIN3, UIP3, KTD1, PRM9, MST28, PHO11, YAR075W, YBL107W-A, MIX23, YBL100C, ATP1, BNA4, RPL32, RPL23A, YBL077W, PTC3, YBL028C,
RPL19B, LSM2, NCL1, FUS3, HTA2, HTB2, NTH2, RCR1, HHF1, HHT1, IPP1, OLA1, YPK3, RPL4A, HMT1, ATP3, RPS11B, PRP6, TRM7, NRG2, TIP1, YBR075W, UBC4, TEC1, RPL19A,
TRL1, APQ13, TDH1, GYP6, KAR2, YBR219C, HXT12, YOR343W-A, YLL044W

Microarray analysis - WT vs TF Deletion (indirect evidence; Reimand 2010, PMID 20385592). Strain BY4741; S288C; R1158. Condition: Standard YPD conditions Dataset ewxtracted from The Longhorn Array Database (LAD). Transcription factor gene deletion. Genes negatively regulated (754):
YBR090C, PHO5, YBR096W, MMS4, SIF2, VID24, AIM3, YBR116C, PTC4, AGP2, MEC1, ATG42, SSE2, EHT1, YBR178W, MBA1, PCH2, KTR4, LDH1, FTH1, SDS24, PCS60, OM14, PBP2, VVS1,
ALG7, UBX7, SAF1, PBN1, YCL042W, GLK1, ATG22, HIS4, AGP1, BUD3, CIT2, ADY2, SYP1, ARE1, TVS1, ATG15, CPR4, SOL2, PTC6, ABP1, SNF3, ENT1, STF1, SNA4, DUN1,
NDE2, MRK1, YET3, MRX9, PST2, CPP3, PST1, TVP15, INO2, SDH4, UME6, YDR230W, CHL4, CCC2, YDR274C, PIB1, YCG1, UBX5, MSN5, TRP4, GGA1, ARO10, RAD30, PPN1, PKH3,
YDR474C, PHO8, PKH1, IZH1, SAM2, API2, SIT1, PRB1, SOM1, PCM1, AFG1, RML2, GLY1, GTA1, GDA1, YEF1, UTR4, RAD23, ANP1, SPF1, BUD16, VMA3, PXP1, MMS21, EDC3,
YEL014C, UBC8, GLC3, WBP1, MNN1, NOP16, FMP52, YND1, NUG1, NTF2, PRE1, BIM1, AFG3, ISC1, PRO3, CHO1, GAL83, MIG3, CHZ1, YPT31, KRE29, YER039C-A, GLN3, MXR1, SAH1,
ERG28, MEI4, SAP1, CAJ1, TPA1, RSM18, JHD1, HOM3, HIS1, FCY2, HMF1, PET117, PCL6, FCY21, CEM1, GPP2, THO1, VHR2, RNR1, VTC1, ALD5, YER079W, AIM9, SER3, UTP7,
GET2, ILV1, AIM10, TRP2, MET6, IES5, PUP3, RAD51, UBP9, PRS2, UBC6, AST2, NUP157, GLE2, FLO8, KAP123, SWI4, LSM4, TMN3, SHO1, AVT6, YER119C-A, SCS2, GLO3, YCK3,
RSP5, NSA2, LCP5, VFA1, SAK1, GLC7, GDI1, EMP65, COX15, MAG1, DDI1, UBP5, FTR1, LSM5, SCC4, YER152C, PET122, OXA1, MYG1, GCG1, RAD24, PDA1, ISC10, LAM5, RPO41,
AGX1, GAT1, CMK1, IGD1, FAB1, HIS2, ULI1, PTR3, MET10, CNN1, ZRT1, RMR1, STR3, ATG1, MET13, COQ8, VPS73, HNM1, PYC1, VIR1, PIB2, ALK1, UGA1, MTE1, TFC4,
MCO32, DBF2, CLD1, SHY1, SYF2, FHN1, PHB1, GPC1, YGR151C, XKS1, YGR237C, KEL2, LSC2, MUP3, VMR1, GUT1, YHL026C, RIM4, SPO11, YHL017W, DUR3, NEM1, DIA4, YSC84, ARG4,
MYO1, PUT2, CPR2, PCL5, TRR2, APE4, ARO9, SPO16, SOL3, ATG7, GND1, PTH1, ERG9, MDM31, AIM46, SMN1, YHR217C, CSS1, SOA1, GUT2, ATG32, NDC80, VHS2, SDP1, HOS4,
PFK26, SGA1, HOP1, PCI8, PKP1, BCY1, ATG45, VID28, AIM21, GAT4, VLD1, MGA2, IRC24, HYR1, SWE1, TPK1, INO1, GLG2, YJL119C, GSM1, GSH1, YJL017W, YJR020W, HUL4, YJR037W,
BFA1, OPI3, YJR098C, PXP2, YJR149W, DAN1, YKL162C, NNR2, SDH1, PGM1, SLD2, SEG2, APE1, MBR1, SMY1, OSI1, YKL070W, LPX2, CSE4, SKA1, PUT3, CAP1, BYE1, OSH6, FOX2,
YSR3, MET1, ECM4, ESL2, UBP11, FLO10, HSU1, SDH2, UBI4, PRP19, RRT7, KNS1, DNM1, YLR031W, RAD5, STU2, YLR046C, FRE8, ERG3, MNL2, BMT6, LAM6, ALT1, IOC2, KIN2,
ERG27, APC9, CDC45, MSL5, DCN1, USB1, CKI1, TIS11, PUT1, GID11, PCD1, YLR156W, YLR159W, YLR161W, SHH4, UPS2, TAG1, IDP2, RFX1, TFS1, VTA1, TOS4, SKG3, ATG26, ENT2,
PNP1, TUB4, COA4, MSC3, IFH1, EST1, TOP3, YLR235C, YLR236C, VPS34, CSC1, IRC20, GSY2, LCB5, RED1, BOP2, DCS1, YCS4, PIG1, COQ11, ECM38, EXG1, YLR302C, ATG39, SPH1,
PEX30, YLR326W, TMA10, VRP1, YLR338W, YLR345W, LUG1, BUD8, ATG33, ARC18, VID22, FBP1, NAM2, SMC6, SWC7, STE23, ATP10, VIP1, YLR415C, YLR416C, VPS36, YLR428C, ECM30, CAR2, ECM7,
GMC2, NGK1, FMP27, YLR456W, MSC1, GTR1, NDI1, ATR1, TAF8, COQ5, ZDS2, TSL1, RPM2, YML090W, UFO1, AIM33, WAR1, TEM1, PIF1, NTE1, CMP2, CYB2, RSE1, RRN11, CAT2,
SRC1, YOX1, YML6, UBX2, YAP1, AIM34, PLB2, YMR007W, PLB1, SPO20, MSS1, EIS1, HOF1, RCH1, IMP2, MIH1, YET2, ARG80, IOC4, FAR3, YMR052C-A, BUB2, ARG7, AVO2, YMR085W,
SEG1, YMR086C-A, PDL32, VBA1, YMR090W, CTF13, SNO1, SNZ1, MTG1, PGM2, YKU80, HFD1, FOL3, YMR114C, SPC24, SHH3, EPO1, SAS2, REC114, ERG29, GID8, PSO2, RIM11, SIP5, YMR141C,
LDO45, LDO16, CVM1, ALD2, YMR181C, RGM1, ADD37, SPG5, ICY1, GTO3, YMR254C, ROY1, URA10, PRM15, ATR2, GPI12, YKU70, DSS1, YME2, UBP15, YMR306C-A, YMR315W, VNX1, BXI1, WSC2,
CAF120, GOR1, ALP1, BSC4, SIP3, SLA2, ATG2, ZWF1, NAR1, LAP3, YTP1, MGS1, PEX17, VID27, MER1, NNR1, YNL195C, DUG3, NPR1, TDA7, MDG1, YNL171C, BNI5, YNL165W, YGP1,
NSG2, CUZ1, ALF1, YNL143C, MEP2, YNL134C, ESBP6, NAF1, DMA2, YNL115C, LEU4, AVT4, YNL095C, APP1, YNL092W, TOP2, SAL1, PMS1, RNH201, FKH2, POR1, IDH1, NCE103, YNL033W, YNL019C,
SPO1, YNL011C, ATG3, LRO1, NRM1, PRP2, ARE2, SOL1, MRX15, YNR077C, HPF1, GRE2, YOL150C, PEX11, YOL131W, TRM11, SMF1, MCH4, YOL118C, RRI2, MSB4, INO4, YOL107W, IZH4, PKH2,
SDD3, DUF1, PHM7, ATG34, ATG19, DSC2, NBA1, INP54, MAM3, ARG1, YOL050C, RRT8, LDS2, YOL046C, PEX15, GAS5, TOS7, TLG2, HRD1, YSP3, DNL4, ROD1, YOR019W, HST3, YOR041C,
YOR053W, VHS3, YOR055W, SGT1, ASE1, SGO1, RTS2, TGL5, TOA1, AIM41, DSC3, HER1, MCP1, GPN2, HUA2, RDL1, MPD1, YPK9, YOR292C, CPA1, MCH5, PMT3, PDR10, SCD5, MRS2,
YOR338W, TFB6, NUD1, ALD4, AMF1, RDR1, FIT2, FIT3, FRE5, FDH1, PLC1, DIP5, YPL264C, HFI1, GYP5, GAL4, RBD2, IQG1, GRE1, FMP40, PCL8, YPL216W, IPL1, PGC1, TPK2,
OXR1, CTI6, DAP1, MLH3, KIP2, PEP4, RAD53, PRP46, PPT2, FRK1, ODC1, COX11, TBF1, HHO1, RNY1, DBP1, HOS3, CAR1, CQD1, MSD1, MFM1, LGE1, LEE1, OAZ1, VPS16,
ISM1, ECM23, CTF19, IRC15, HST2, LSP1, ULA1, PDH1, ATH1, CSR2, NTO1, GLN1, ERV2, IRC16, YPR039W, MSF1, JID1, HOB2, ACS1, AIM2, CYC3, SNC1, FRT2, SWH1, OSH1,
YBL109W, MRX3, YBL094C, ROX3, HOI1, ALG3, PET112, PRX1, RIB1, UGA2, FLR1, YBR012C, GAL1, SCO2, QDR3, ZTA1, FMP23, YBR053C, MRX18, ALG14, ARG3, JEM1, ARG2, BNA3, ZAP1,
MHP1, SDC25, YCL022C, YLL047W
